OptFlux repository model iAK692: Hydrogen oxidation II (aerobic)
Organism: an organism that the file does not name
1 reaction and 5 genes.

- H2 + NAD+ ⇌ NADH + H+ in the cytosol. SP0586 (EC 1.12.1.2), encoded by SPLC1_S300750 or SPLC1_S300770 or SPLC1_S300790 or SPLC1_S300800 or SPLC1_S300760.

Genes: SPLC1_S300750, SPLC1_S300770, SPLC1_S300790, SPLC1_S300800, SPLC1_S300760